Proline dehydrogenase (oxidase), a mitochondrial tumor suppressor, and autophagy under the hypoxia microenvironment
Proline dehydrogenase (oxidase), a mitochondrial tumor suppressor, and autophagy under the hypoxia microenvironment. Wei Liu, et al. Autophagy. 2012 Sep 1;8(9):1407-1409. PMC3442893, F1

Figure 1. PRODH/POX and autophagy under the hypoxia microenvironment. Overexpression of PRODH/POX degrades proline to generate ROS, initiating apoptosis and inhibiting tumor growth. With enough blood supply, PRODH/POX is inhibited by onco-miRNA MIR23B* and oncogenic transcription factor c-MYC, acting as a mitochondrial tumor suppressor, whereas, under metabolic stress, PRODH/POX is induced to function as a tumor survival factor. Hypoxia upregulates PRODH/POX to induce protective autophagy through the AMPK-PRODH/POX-ROS pathway. With low glucose, with or without concurrent hypoxia, PRODH/POX is channeled to produce ATP for cell survival.

Candidate Homo sapiens genes, from OCR of the figure and alias matching: MIR23B, PRODH, MTOR, ATG14, PIK3C3, PIK3R4
